PEX10 (Homo sapiens): relations recorded in Comparative Toxicogenomics Database

PEX10 is affected by 17beta-hydroxy-5alpha-androstan-3-one [PMID 29581250]; FR900359 [PMID 37730182]; acrylamide [PMID 32763439]; aristolochic acid A [PMID 33212167]; benzo[a]pyrene [PMID 27901495]; bisphenol F [PMID 31601247]; cadmium atom [PMID 35301059]; cisplatin [PMID 27392435]; cyclosporin A [PMID 25562108]; doxorubicin [PMID 29803840]; fulvestrant [PMID 31601247]; sunitinib [PMID 31533062]; urethane [PMID 28818685]; valproic acid [PMID 29154799].